Target: MRPS12
Organism: Homo sapiens
Identifier: O15235
Protein name: Small ribosomal subunit protein uS12m

Regulation collected from pathway and interaction resources:
Binding partners, no direction known: CRMP1 [HPRD, SPIKE; PMID 16169070]; ERG28 [HPRD, SPIKE; PMID 16169070]; LRIF1 [HPRD, SPIKE; PMID 16169070]; SPINK7 [HINT, HPRD, Lit-BM-17, SPIKE; PMID 12646258, 12970870, 17145710]; UNC119 [HPRD, SPIKE; PMID 16169070]

Intercellular roles and location: intracellular